Pathway figure: Chronic diabetic states worsen Alzheimer neuropathology and cognitive deficits accompanying disruption of calcium signaling in leptin-deficient APP/PS1 mice
Paper: Chronic diabetic states worsen Alzheimer neuropathology and cognitive deficits accompanying disruption of calcium signaling in leptin-deficient APP/PS1 mice. Shuai Zhang, et al. Oncotarget. 2017 Jul 4;8(27):43617-43634. PMC5546429, F8
Text mining of the figure suggests these Homo sapiens genes: MTOR, BDNF, CDK5

Caption: AGEs/RAGE pathway is likely to be further activated in AD mouse brain under the condition of diabetes (black dashed line). The occurrence of mitochondrial dysfunction and the activation of ERK/NFκB signaling resulted in the increase of apoptosis and inflammation. Increased ROS production and the activation of NMDAR may lead to the increase of calcium influx. The activition of calpain1-CDK5 and CaMKII-mTOR, which are driven by calcium dyshomeostasis, induce the tau hyperphosphorylation.
